Pathway: glycolysis
Organism: Clostridioides difficile (Peptoclostridium difficile)

Class: Carbohydrate degradation

Sub-pathway: pyruvate from D-glyceraldehyde 3-phosphate
Step 4 of 5: Enolase, UniProt Q7M0V7, EC 4.2.1.11
  (2R)-2-phosphoglycerate = phosphoenolpyruvate + H2O [RHEA:10164]
  Cofactors: Mg(2+)
  Location: Cytoplasm. Secreted. Cell surface
  Function: Catalyzes the reversible conversion of 2-phosphoglycerate (2-PG) into phosphoenolpyruvate (PEP). It is essential for the degradation of carbohydrates via glycolysis.
